Source: MetaCyc pathway diagram

Processes:
1. H+ + quercetin + NADPH + O2 => H2O + gossypetin + NADP+
   catalysed by: flavonoid 8-O-hydroxylase (inhibited by tetcyclacis, p-hydroxymercuribenzoate, ketoconazole)
2. gossypetin + UDP-α-D-glucose => H+ + gossypetin 7-O-glucoside + UDP
   catalysed by: flavonol 7-O-glucosyltransferase (needs or is activated by Mg2+, potassium cyanide, Ca2+) (inhibited by Hg2+, p-hydroxymercuribenzoate, Fe2+, Co2+, N-methylmaleimide, Cu2+)
3. gossypetin + SAM => 3,3',4',5,7-pentahydroxy-8-methoxyflavone + SAH + H+
   catalysed by: phenylpropanoid/flavonoid O-methyltransferase (needs or is activated by Ca2+, Co2+, Mg2+, Zn2+) (inhibited by Cu2+); 8-hydroxyflavonol 8-O-methyltransferase (needs or is activated by Mg2+) (inhibited by EDTA)

Pathway name: gossypetin metabolism

Identifier: PWY-7495
